# (1->6)-alpha-D-Glucan containing a (1->2)-alpha-D-glucose branch
KEGG compound C22230

[Reactions]
- Sucrose + Dextran <=> D-Fructose + (1->6)-alpha-D-Glucan containing a (1->2)-alpha-D-glucose branch (R12528, EC 2.4.1.373)
